LPS lipid A biosynthesis in Acinetobacter baumannii (strain AYE)

Class: Bacterial outer membrane biogenesis

Member: Bifunctional protein GlmU, gene glmU (ABAYE0090), UniProt B0V9X1, EC 2.7.7.23, 2.3.1.157
  alpha-D-glucosamine 1-phosphate + acetyl-CoA = N-acetyl-alpha-D-glucosamine 1-phosphate + CoA + H(+) [RHEA:13725]
  N-acetyl-alpha-D-glucosamine 1-phosphate + UTP + H(+) = UDP-N-acetyl-alpha-D-glucosamine + diphosphate [RHEA:13509]
  Cofactors: Mg(2+)
  Location: Cytoplasm
  Function: Catalyzes the last two sequential reactions in the de novo biosynthetic pathway for UDP-N-acetylglucosamine (UDP-GlcNAc). The C-terminal domain catalyzes the transfer of acetyl group from acetyl coenzyme A to glucosamine-1-phosphate (GlcN-1-P) to produce N-acetylglucosamine-1-phosphate (GlcNAc-1-P), which is converted into UDP-GlcNAc by the transfer of uridine 5-monophosphate (from uridine 5-triphosphate), a reaction catalyzed by the N-terminal domain.
  Evidence for the pathway: by sequence model
Member: UDP-3-O-acylglucosamine N-acyltransferase, gene lpxD (ABAYE1585), UniProt B0V6F7, EC 2.3.1.191
  a UDP-3-O-[(3R)-3-hydroxyacyl]-alpha-D-glucosamine + a (3R)-hydroxyacyl-[ACP] = a UDP-2-N,3-O-bis[(3R)-3-hydroxyacyl]-alpha-D-glucosamine + holo-[ACP] + H(+) [RHEA:53836]
  Function: Catalyzes the N-acylation of UDP-3-O-acylglucosamine using 3-hydroxyacyl-ACP as the acyl donor. Is involved in the biosynthesis of lipid A, a phosphorylated glycolipid that anchors the lipopolysaccharide to the outer membrane of the cell.
  Evidence for the pathway: by sequence model
